Sodium/calcium exchanger 1 (SLC8A1, UniProt P32418)

Organism: Homo sapiens

Function
Rapidly transports Ca(2+) during excitation-contraction coupling. Ca(2+) is extruded from the cell during relaxation so as to prevent overloading of intracellular stores

Transport
Calcium: Cardiomyocyte, Cytosol => Extracellular Space; 3 Sodium: Cardiomyocyte, Cytosol <= Extracellular Space; transporter in Cardiomyocyte, Cell Membrane
Calcium: Cytosol => Extracellular Space; Sodium: Cytosol <= Extracellular Space; transporter in Kidney, Basal Cell Membrane
Calcium: Mitochondrion => Cytoplasm; 2 Sodium: Mitochondrion <= Cytoplasm (Active); transporter in Cell Membrane